Pathway figure: Shp2 Activates Fyn and Ras to Regulate RBL-2H3 Mast Cell Activation following FcERI Aggregation
Paper: Shp2 Activates Fyn and Ras to Regulate RBL-2H3 Mast Cell Activation following FcεRI Aggregation. Xiaoyun Fang, et al. PLoS One. 2012;7(7):e40566. PMC3393662, Figure 8
Candidate Homo sapiens genes, from OCR of the figure and alias matching: LYN, FYN, SYK, GAB2, LAT

Caption: Upon FcεRΙ stimulation, Fyn kinase and Ras become activated in a Shp2-dependent manner. Activated Fyn transmits positive signals to PI3K, leading to PI3K activation that accounts for calcium mobilization as well as for Akt phosphoryaltion. MAPKs also become phosphorylated following Ras and Fyn activation that are responsible for production of most cytokines. Paxillin is phosphoryated indirectly by Shp2 upon FcεRΙ stimulation. The direct substrates of Shp2 in FcεRΙ signaling remain to be defined. Another acknowledged signaling pathway Lyn/Syk/LAT is also shown.
